Ubiquinone biosynthesis in Serratia proteamaculans (strain 568)

Class: Cofactor biosynthesis

Member: 4-hydroxybenzoate octaprenyltransferase, gene ubiA (Spro_4463), UniProt A8GKB7, EC 2.5.1.39
  all-trans-octaprenyl diphosphate + 4-hydroxybenzoate = 4-hydroxy-3-(all-trans-octaprenyl)benzoate + diphosphate [RHEA:27782]
  Cofactors: Mg(2+)
  Location: Cell inner membrane; Multi-pass membrane protein
  Evidence for the pathway: by sequence model
Member: Chorismate pyruvate-lyase, gene ubiC (Spro_4464), UniProt A8GKB8, EC 4.1.3.40
  chorismate = 4-hydroxybenzoate + pyruvate [RHEA:16505]
  Location: Cytoplasm
  Evidence for the pathway: by sequence model
Member: Ubiquinone/menaquinone biosynthesis C-methyltransferase UbiE, gene ubiE (Spro_0248), UniProt A8G8B8, EC 2.1.1.163, 2.1.1.201
  a 2-demethylmenaquinol + S-adenosyl-L-methionine = a menaquinol + S-adenosyl-L-homocysteine + H(+) [RHEA:42640]
  a 2-methoxy-6-(all-trans-polyprenyl)benzene-1,4-diol + S-adenosyl-L-methionine = a 5-methoxy-2-methyl-3-(all-trans-polyprenyl)benzene-1,4-diol + S-adenosyl-L-homocysteine + H(+) [RHEA:28286]
  Function: Methyltransferase required for the conversion of demethylmenaquinol (DMKH2) to menaquinol (MKH2) and the conversion of 2-polyprenyl-6-methoxy-1,4-benzoquinol (DDMQH2) to 2-polyprenyl-3-methyl-6-methoxy-1,4-benzoquinol (DMQH2).
  Evidence for the pathway: by sequence model
Member: Ubiquinone biosynthesis O-methyltransferase, gene ubiG (Spro_3270), UniProt A8GGX8, EC 2.1.1.222, 2.1.1.64
  a 3-demethylubiquinol + S-adenosyl-L-methionine = a ubiquinol + S-adenosyl-L-homocysteine + H(+) [RHEA:44380]
  a 3-(all-trans-polyprenyl)benzene-1,2-diol + S-adenosyl-L-methionine = a 2-methoxy-6-(all-trans-polyprenyl)phenol + S-adenosyl-L-homocysteine + H(+) [RHEA:31411]
  Function: O-methyltransferase that catalyzes the 2 O-methylation steps in the ubiquinone biosynthetic pathway.
  Evidence for the pathway: by sequence model
Regulator: Probable protein kinase UbiB, gene ubiB (Spro_0250), UniProt A8G8C0, EC 2.7.-.-
  Location: Cell inner membrane; Multi-pass membrane protein
  Function: Is probably a protein kinase regulator of UbiI activity which is involved in aerobic coenzyme Q (ubiquinone) biosynthesis.
